D-Glutamine and D-Glutamate Metabolism (SMP0000792, PW000769)

Organism: Escherichia coli
Category: Metabolite Pathway / Metabolic

Summary
L-Glutamine is transported into the cytoplasm through a glutamine ABC transporter. Once inside, L-glutamine is metabolized with glutaminase to produce an L-glutamic acid. This process can be reversed through a glutamine synthetase resulting in L-glutamine. L-glutamic acid can also be transported into the cytoplasm through various methods: a glutamate/aspartate:H+ symporter GltP, a glutamate:sodium symporter, or a glutamate/aspartate ABC transporter. L-Glutamic acid can proceed to L-glutamate metabolism or it can undergo a reversible reaction through a glutamate racemase resulting in D-glutamic acid. This compound can also be obtained from D-glutamine interacting with a glutaminase. D-Glutamic acid reacts with UDP-N-acetylmuramoyl-L-alanine through an ATP-driven UDP-N-acetylmuramoylalanine-D-glutamate ligase resulting in a UDP-N-acetylmuramoyl-L-alanyl-D-glutamate which is then integrated into peptidoglycan biosynthesis. UDP-N-acetylmuramoyl-L-alanine comes from the amino sugar and nucleotide sugar metabolism product, UDP-N-acetylmuraminate which reacts with L-alanine through an ATP-driven UDP-N-acetylmuramate-L-alanine ligase.

Reactions and transport
1. Adenosine triphosphate + L-Alanine + UDP-N-acetylmuraminate => Phosphate + Adenosine diphosphate + UDP-N-acetylmuramoyl-L-alanine; catalysed by UDP-N-acetylmuramate--L-alanine ligase (murC); EC 6.3.2.8; in Cytosol
2. D-glutamine + Water => Ammonia + D-Glutamic acid; catalysed by glutaminase (glsB, glsA); EC 3.5.1.2; in Cytosol
3. D-Glutamic acid + UDP-N-acetylmuramoyl-L-alanine + Adenosine triphosphate => Adenosine diphosphate + UDP-N-acetylmuramoyl-L-alanyl-D-glutamate + Phosphate; catalysed by UDP-N-acetylmuramoylalanine--D-glutamate ligase (murD); EC 6.3.2.9
4. Transport: Sodium [Periplasmic Space] + L-Glutamic acid [Periplasmic Space] => Sodium [Cytosol] + L-Glutamic acid [Cytosol]; transporter: Sodium/glutamate symport carrier protein (gltS)
5. Transport: Hydrogen Ion [Periplasmic Space] + L-Glutamic acid [Periplasmic Space] => Hydrogen Ion [Cytosol] + L-Glutamic acid [Cytosol]; transporter: Proton glutamate symport protein (gltP)
6. Adenosine triphosphate [Cytosol] + Water [Cytosol] + L-Glutamic acid [Periplasm] => L-Glutamic acid [Cytosol] + Adenosine diphosphate [Cytosol] + Hydrogen Ion [Cytosol] + Phosphate [Cytosol]; catalysed by glutamate / aspartate ABC transporter (gltK, gltL, gltI, gltJ) in Inner Membrane
7. L-Glutamic acid <=> D-Glutamic acid; catalysed by Glutamate racemase (murI); EC 5.1.1.3; in Cytosol
8. Adenosine triphosphate + L-Glutamic acid + Ammonium => Phosphate + L-Glutamine + Adenosine diphosphate + Hydrogen Ion; catalysed by Glutamine synthetase (glnA); in Inner Membrane
9. L-Glutamine [Periplasmic Space] + Adenosine triphosphate [Cytosol] + Water [Cytosol] => Adenosine diphosphate [Cytosol] + Phosphate [Cytosol] + Hydrogen Ion [Cytosol] + L-Glutamine [Cytosol]; catalysed by glutamine ABC transporter (glnH, glnQ, glnP) in Inner Membrane
10. Water + L-Glutamine => L-Glutamic acid + Ammonia; catalysed by glutaminase (glsB, glsA); EC 3.5.1.2

Regulation
Adenosine tetraphosphate inhibits (-) glutaminase (glsB, glsA)

Linked pathways
Amino Sugar and Nucleotide Sugar Metabolism I (SMP0000905) via UDP-N-acetylmuraminate; Peptidoglycan Biosynthesis I (SMP0000924) via UDP-N-acetylmuramoyl-L-alanyl-D-glutamate

Proteins
UDP-N-acetylmuramoylalanine--D-glutamate ligase (murD, P14900); Proton glutamate symport protein (gltP, P21345); Glutamine synthetase (glnA, P0A9C5); UDP-N-acetylmuramate--L-alanine ligase (murC, P17952); Glutamate/aspartate transport ATP-binding protein gltL (gltL, P0AAG3); Glutamate/aspartate periplasmic-binding protein (gltI, P37902); Glutamine transport system permease protein glnP (glnP, P0AEQ6); glutaminase 1 (glsA, P77454); glutaminase 2 (glsB, P0A6W0); Sodium/glutamate symport carrier protein (gltS, P0AER8); Glutamate/aspartate transport system permease protein gltK (gltK, P0AER5); Glutamate/aspartate transport system permease protein gltJ (gltJ, P0AER3); Glutamine-binding periplasmic protein (glnH, P0AEQ3); Glutamate racemase (murI, P22634); Glutamine transport ATP-binding protein glnQ (glnQ, P10346)

Metabolites
Adenosine diphosphate; Adenosine tetraphosphate; Adenosine triphosphate; Ammonia; Ammonium; D-Glutamic acid; D-glutamine; Hydrogen Ion; L-Alanine; L-Glutamic acid; L-Glutamine; Phosphate; Sodium; UDP-N-acetylmuraminate; UDP-N-acetylmuramoyl-L-alanine; UDP-N-acetylmuramoyl-L-alanyl-D-glutamate; Water

References
PMID 7913929, PMID 28659375, PMID 22365921, PMID 9097039, PMID 9278503, PMID 16738553, PMID 18723842, PMID 2197603, PMID 1630901, PMID 2179861, PMID 2129548, PMID 1551855, PMID 2537813, PMID 1971622, PMID 2254324, PMID 2017136, PMID 8905232